A lipid-related gene of Danio rerio (LIPID MAPS Proteome Database).

Reactome pathways: Asparagine N-linked glycosylation; Biosynthesis of the N-glycan precursor (dolichol lipid-linked oligosaccharide, LLO) and transfer to a nascent protein; Metabolism of proteins; Post-translational protein modification
Domains: Mannose-P-dolichol utilization defect 1 protein; PQ-loop repeat

Together, these records describe mpdu1a, mannose-P-dolichol utilization defect 1a (Danio rerio).